# Butachlor
KEGG compound C10931

Properties
Formula: C17H26ClNO2
Exact mass: 311.1652
Mol weight: 311.84

Reactions
Butachlor + 2 Reduced ferredoxin + Oxygen <=> 2-Chloro-N-(2,6-diethylphenyl)acetamide + Butyl formate + 2 Oxidized ferredoxin + H2O (R11812, EC 1.14.15.23)

Classification
Pesticides > Pesticides > Herbicides > Anilide herbicides

Cross-references
CAS: 23184-66-9
PubChem: 13114
ChEBI: 3230
J-GLOBAL: J1.872D
